Level of organisation: Individual
Component: process abnormal sheltering behavior (MP:0014039), action decreased
Upstream events: Decreased, anxiety
Downstream events: Increased, predation

Name: Decreased, sheltering
Key event 629, AOP-Wiki

Part of:
- 5-hydroxytryptamine transporter (5-HTT; SERT) inhibition leading to decreased shelter seeking and increased predation (AOP 98, as key event)